Functional roles, each with the reactions it catalyses.

Long-chain-fatty-acid--CoA ligase (EC 6.2.1.3)
  rxn00947: ATP + CoA + Palmitate <=> PPi + AMP + Palmitoyl-CoA
  rxn00988: ATP + CoA + Acetoacetate <=> PPi + AMP + Acetoacetyl-CoA
  rxn05247: ATP + CoA + H+ + fa1 <=> PPi + AMP + fa1coa
  rxn05248: ATP + CoA + H+ + fa4 <=> PPi + AMP + fa4coa
  rxn05249: ATP + CoA + H+ + fa3 <=> PPi + AMP + fa3coa
  rxn05250: ATP + CoA + H+ + fa6 <=> PPi + AMP + fa6coa
  rxn05251: ATP + CoA + H+ + fa12 <=> PPi + AMP + fa12coa
  rxn05252: ATP + CoA + H+ + fa11 <=> PPi + AMP + fa11coa
  rxn05736: ATP + CoA + Myristic acid <=> PPi + AMP + Myristoyl-CoA
  rxn09448: ATP + CoA + H+ + octadecenoate <=> PPi + AMP + Octadecenoyl-CoA
  rxn09449: ATP + CoA + ocdca <=> PPi + AMP + strcoa
  rxn09450: ATP + CoA + H+ + hexadecenoate <=> PPi + AMP + Hexadecenoyl-CoA
3-hydroxydecanoyl-[acyl-carrier-protein] dehydratase (EC 4.2.1.60)
  rxn05329: (R)-3-Hydroxybutanoyl-[acyl-carrier protein] <=> H2O + But-2-enoyl-[acyl-carrier protein]
  rxn05330: D-3-Hydroxyhexanoyl-[acp] <=> H2O + (2E)-Hexenoyl-[acp]
  rxn05331: D-3-Hydroxydodecanoyl-[acp] <=> H2O + (2E)-Dodecenoyl-[acp]
  rxn05332: 2 H+ + R-3-hydroxypalmitoyl-acyl-carrierprotein- <=> H2O + (2E)-Hexadecenoyl-[acp]
  rxn05333: (R)-3-Hydroxydecanoyl-[acyl-carrier protein] <=> H2O + H+ + (2E)-Decenoyl-[acp]
  rxn05334: (R)-3-Hydroxyoctanoyl-[acyl-carrier protein] <=> H2O + (2E)-Octenoyl-[acp]
  rxn05335: HMA <=> H2O + (2E)-Tetradecenoyl-[acp]
3-oxoacyl-[acyl-carrier-protein] synthase, KASI (EC 2.3.1.41)
  rxn05343: Octanoyl-ACP + Malonyl-acyl-carrierprotein- <=> CO2 + 3-oxodecanoyl-acp + ACP
  rxn05344: Myristoyl-ACP + Malonyl-acyl-carrierprotein- <=> CO2 + 3-oxohexadecanoyl-acp + ACP
  rxn05345: Dodecanoyl-ACP + Malonyl-acyl-carrierprotein- <=> CO2 + 3-oxotetradecanoyl-acp + ACP
  rxn05346: Butyryl-ACP + Malonyl-acyl-carrierprotein- <=> CO2 + 3-Oxohexanoyl-[acp] + ACP
  rxn05347: Malonyl-acyl-carrierprotein- + Acetyl-ACP <=> CO2 + Acetoacetyl-ACP + ACP
  rxn05348: Decanoyl-ACP + Malonyl-acyl-carrierprotein- <=> CO2 + 3-oxododecanoyl-acp + ACP
  rxn05350: H+ + Hexanoyl-ACP + Malonyl-acyl-carrierprotein- <=> CO2 + 3-oxooctanoyl-acp + ACP
3-oxoacyl-[acyl-carrier-protein] synthase, KASII (EC 2.3.1.41)
  rxn05343: Octanoyl-ACP + Malonyl-acyl-carrierprotein- <=> CO2 + 3-oxodecanoyl-acp + ACP
  rxn05344: Myristoyl-ACP + Malonyl-acyl-carrierprotein- <=> CO2 + 3-oxohexadecanoyl-acp + ACP
  rxn05345: Dodecanoyl-ACP + Malonyl-acyl-carrierprotein- <=> CO2 + 3-oxotetradecanoyl-acp + ACP
  rxn05346: Butyryl-ACP + Malonyl-acyl-carrierprotein- <=> CO2 + 3-Oxohexanoyl-[acp] + ACP
  rxn05347: Malonyl-acyl-carrierprotein- + Acetyl-ACP <=> CO2 + Acetoacetyl-ACP + ACP
  rxn05348: Decanoyl-ACP + Malonyl-acyl-carrierprotein- <=> CO2 + 3-oxododecanoyl-acp + ACP
  rxn05349: Acetyl-CoA + ACP <=> CoA + Acetyl-ACP
  rxn05350: H+ + Hexanoyl-ACP + Malonyl-acyl-carrierprotein- <=> CO2 + 3-oxooctanoyl-acp + ACP
  rxn05359: Malonyl-acyl-carrierprotein- + 2-methylbutyryl-ACP <=> CO2 + ACP + 4-methyl-3-oxo-hexanoyl-ACP
  rxn05363: Malonyl-acyl-carrierprotein- + 4-methyl-hexanoyl-ACP <=> CO2 + ACP + 6-methyl-3-oxo-octanoyl-ACP
  rxn05367: Malonyl-acyl-carrierprotein- + 6-methyl-octanoyl-ACP <=> CO2 + ACP + 8-methyl-3-oxo-decanoyl-ACP
  rxn05371: Malonyl-acyl-carrierprotein- + 8-methyl-decanoyl-ACP <=> CO2 + ACP + 10-methyl-3-oxo-dodecanoyl-ACP
  rxn05375: Malonyl-acyl-carrierprotein- + 10-methyl-dodecanoyl-ACP <=> CO2 + ACP + 12-methyl-3-oxo-tetra-decanoyl-ACP
  rxn05379: Malonyl-acyl-carrierprotein- + 12-methyl-tetra-decanoyl-ACP <=> CO2 + ACP + 14-methyl-3-oxo-hexa-decanoyl-ACP
  rxn05384: Malonyl-acyl-carrierprotein- + isovaleryl-ACP <=> CO2 + ACP + 5-methyl-3-oxo-hexanoyl-ACP
  rxn05388: Malonyl-acyl-carrierprotein- + 5-methyl-hexanoyl-ACP <=> CO2 + ACP + 7-methyl-3-oxo-octanoyl-ACP
  rxn05392: Malonyl-acyl-carrierprotein- + 7-methyl-octanoyl-ACP <=> CO2 + ACP + 9-methyl-3-oxo-decanoyl-ACP
  rxn05396: Malonyl-acyl-carrierprotein- + 9-methyl-decanoyl-ACP <=> CO2 + ACP + 11-methyl-3-oxo-dodecanoyl-ACP
  rxn05400: Malonyl-acyl-carrierprotein- + 11-methyl-dodecanoyl-ACP <=> CO2 + ACP + 13-methyl-3-oxo-tetra-decanoyl-ACP
  rxn05404: Malonyl-acyl-carrierprotein- + 13-methyl-tetra-decanoyl-ACP <=> CO2 + ACP + 15-methyl-3-oxo-hexa-decanoyl-ACP
  rxn05409: Malonyl-acyl-carrierprotein- + isobutyryl-ACP <=> CO2 + ACP + 4-methyl-3-oxo-pentanoyl-ACP
  rxn05413: Malonyl-acyl-carrierprotein- + 4-methyl-pentanoyl-ACP <=> CO2 + ACP + 6-methyl-3-oxo-heptanoyl-ACP
  rxn05417: Malonyl-acyl-carrierprotein- + 6-methyl-heptanoyl-ACP <=> CO2 + ACP + 8-methyl-3-oxo-nonanoyl-ACP
  rxn05421: Malonyl-acyl-carrierprotein- + 8-methyl-nonanoyl-ACP <=> CO2 + ACP + 10-methyl-3-oxo-undecanoyl-ACP
  rxn05425: Malonyl-acyl-carrierprotein- + 10-methyl-undecanoyl-ACP <=> CO2 + ACP + 12-methyl-3-oxo-tridecanoyl-ACP
  rxn05429: Malonyl-acyl-carrierprotein- + 12-methyl-tridecanoyl-ACP <=> CO2 + ACP + 14-methyl-3-oxo-pentadecanoyl-ACP
  rxn05460: hexadecanoyl-acp + Malonyl-acyl-carrierprotein- <=> CO2 + ACP + 3-Oxooctodecanoyl-ACP

Name of this SEED subsystem: Unsaturated Fatty Acid Metabolism
Class: Fatty Acids, Lipids, and Isoprenoids > Fatty acids